Reaction: ATP + L-Leucine + L-Glutamate <-> ADP + Phosphate + L-gamma-Glutamyl-L-leucine (SABIO-RK)

Escherichia coli: glutamate---cysteine ligase (EC 6.3.2.2), gshA (P0A6X0), gshA (Q8X900), gshA (P0A6W9). Source: Escherichia coli gamma-Glutamylcysteine Synthetase (PMID 11675389).
  L-Glutamate + L-Leucine + ATP => L-gamma-Glutamyl-L-leucine + Phosphate + ADP; cofactor Mg2+; recombinant; pH 8.2, 37 °C; Km(L-Leucine) 0.0579 ± 0.0064 M, concentration(ATP) 0.01 M, concentration(L-Glutamate) 0.025 M, concentration(Mg2+) 0.025 M, Vmax 11.67 ± 0.5556 mol s^-1 g^-1
Escherichia coli: glutamate---cysteine ligase (EC 6.3.2.2), gshA (Q8X900), gshA (P0A6W9), gshA (P0A6X0). Source: Escherichia coli gamma-Glutamylcysteine Synthetase (PMID 11675389).
  L-Leucine + L-Glutamate + ATP => ADP + Phosphate + L-gamma-Glutamyl-L-leucine; cofactor Mn2+; recombinant; pH 8.2, 37 °C; concentration(ATP) 0.01 M, concentration(Mn2+) 0.01 M, Km(L-Leucine) 0.019 ± 0.006 M, Vmax 28.06 ± 1.667 mol s^-1 g^-1, concentration(L-Glutamate) 0.025 M